Reaction: diphosphate (MNXM11) + (-)-jasmonoyl-L-valine (MNXM13451) + H(+) (MNXM1) + AMP (MNXM728294) = L-valine (MNXM199) + ATP (MNXM3) + jasmonate (MNXM733252)
Mass and charge balanced.
Compounds:
- diphosphate (MNXM11; chebi:33019), HO7P2, charge -3, SMILES [H]OP(=O)([O-])OP(=O)([O-])[O-]
- (-)-jasmonoyl-L-valine (MNXM13451; metacycM:CPD-11233), C17H26NO4, charge -1, SMILES CC/C=C\C[C@H]1C(=O)CC[C@@H]1CC(=O)N[C@H](C(=O)[O-])C(C)C
- H(+) (MNXM1; mnx:PROTON), H, charge 1, SMILES [H+]
- AMP (MNXM728294; chebi:456215), C10H12N5O7P, charge -2, SMILES NC1=NC=NC2=C1N=CN2[C@@H]1O[C@H](COP(=O)([O-])[O-])[C@@H](O)[C@H]1O
- L-valine (MNXM199; chebi:57762), C5H11NO2, charge 0, SMILES CC(C)[C@H]([NH3+])C(=O)[O-]
- ATP (MNXM3; chebi:30616), C10H12N5O13P3, charge -4, SMILES NC1=NC=NC2=C1N=CN2[C@@H]1O[C@H](COP(=O)([O-])OP(=O)([O-])OP(=O)([O-])[O-])[C@@H](O)[C@H]1O
- jasmonate (MNXM733252; chebi:58431), C12H17O3, charge -1, SMILES CC/C=C\C[C@H]1C(=O)CC[C@@H]1CC(=O)[O-]

The same reaction in each source database:
- MetaCyc: (-)-jasmonate + L-valine + ATP => H+ + (-)-jasmonoyl-L-valine + AMP + diphosphate
- ModelSEED: ATP + L-Valine + Jasmonate = PPi + AMP + 2 H+ + (-) jasmonic acid L-valine

Names: RXN-10436.c
EC numbers: 6.3; 6.3.-.-
Source identifiers: MetaCyc RXN-10436, ModelSEED rxn20911
MetaNetX MNXR116371
